SUP61 (SGD:S000006730)
GO-CAM causal activity model. Organism: Saccharomyces cerevisiae S288C.

Annotated activities:
- SUP61 acts in translational elongation [curator inference: PMID 9023104]
- SUP61 has triplet codon-amino acid adaptor activity [match to sequence model: PMID 9023104]
Other statements:
- SUP61 (located in cytosol) [curator inference: PMID 9023104]